Kinetic measurements of one enzymatic reaction
Rattus norvegicus: methylmalonate-semialdehyde dehydrogenase (acylating) (EC 1.2.1.27).
  - forward direction; rate law Michaelis-Menten; pH 8, 30 °C; concentration((S)-Methylmalonate semialdehyde) 0.0005 M, Km(Coenzyme A) 3e-05 M, concentration(NAD+) 0.002 M, concentration(Coenzyme A) 0 to 0.0005 M, Vmax 4.167e-05 katal g^-1
Rattus norvegicus: methylmalonate-semialdehyde dehydrogenase (acylating) (EC 1.2.1.27), Aldh6a1 (Q02253). Source: Purification and characterization of methylmalonate-semialdehyde dehydrogenase from rat liver. Identity to malonate-semialdehyde dehydrogenase (PMID 2768248).
  - forward direction; tissue liver; rate law Michaelis-Menten; pH 8, 30 °C; Vmax/Km((S)-Methylmalonate semialdehyde) 7.667 l g^-1 s^-1, Km((S)-Methylmalonate semialdehyde) 5.3e-06 M, concentration(Coenzyme A) 0.0005 M, Vmax 4.167e-05 katal g^-1, concentration((S)-Methylmalonate semialdehyde) 0 to 0.0005 M, concentration(NAD+) 0.002 M
  - forward direction; tissue liver; rate law Michaelis-Menten; pH 8, 30 °C; Km(NAD+) 0.00015 M, concentration((S)-Methylmalonate semialdehyde) 0.0005 M, concentration(Coenzyme A) 0.0005 M, Vmax 4.167e-05 katal g^-1, concentration(NAD+) 0 to 0.002 M
  - forward direction; tissue liver; rate law Competitive product inhibition; pH 8, 30 °C; Vmax 4.167e-05 katal g^-1, concentration((S)-Methylmalonate semialdehyde) 0.0005 M, Ki(NADH) 3.1e-06 M, concentration(Coenzyme A) 0.0005 M, Km(NAD+) 0.00015 M, concentration(NADH) 0 to 7.5e-06 M, concentration(NAD+) 0 to 0.002 M

Reaction: NAD+ + Coenzyme A + (S)-Methylmalonate semialdehyde <-> NADH + H+ + CO2 + Propanoyl-CoA (SABIO-RK)